# hsa-miR-4277

Organism: Mus musculus
Source: miRTarBase
Content: experimentally tested microRNA to target interactions; genes are those of the organism named

Weak evidence from HITS-CLIP聽, PMID 24038734 (1):
Ankrd69
